A mathematical model (Strongylocentrotus purpuratus)

86. GENE_M_Gcm_transcription: GENE_M_Gcm [cell] => mRNA_M_Gcm [cell]
   modifiers: PROTEIN_M_nBTCF [cell] (raises the rate), PROTEIN_M_SuHN [cell] (raises the rate), PROTEIN_M_Gcm [cell] (raises the rate), PROTEIN_M_GroTCF [cell] (lowers the rate), PROTEIN_M_FoxA [cell] (lowers the rate), PROTEIN_M_Alx1 [cell] (lowers the rate)
   rate = (k_PROTEIN_nBTCF * PROTEIN_M_nBTCF / (c_PROTEIN_nBTCF + PROTEIN_M_nBTCF) + k_PROTEIN_SuHN * PROTEIN_M_SuHN / (c_PROTEIN_SuHN + PROTEIN_M_SuHN) + k_PROTEIN_Gcm * PROTEIN_M_Gcm / (c_PROTEIN_Gcm + PROTEIN_M_Gcm)) * k_PROTEIN_GroTCF * c_PROTEIN_GroTCF / (c_PROTEIN_GroTCF + PROTEIN_M_GroTCF) * k_PROTEIN_FoxA * c_PROTEIN_FoxA / (c_PROTEIN_FoxA + PROTEIN_M_FoxA) * k_PROTEIN_Alx1 * c_PROTEIN_Alx1 / (c_PROTEIN_Alx1 + PROTEIN_M_Alx1)
   with k_PROTEIN_FoxA = 1, c_PROTEIN_FoxA = 1, k_PROTEIN_nBTCF = 1, c_PROTEIN_nBTCF = 1, k_PROTEIN_Alx1 = 1, c_PROTEIN_Alx1 = 1, k_PROTEIN_GroTCF = 1, c_PROTEIN_GroTCF = 1, k_PROTEIN_SuHN = 1, c_PROTEIN_SuHN = 1, k_PROTEIN_Gcm = 1, c_PROTEIN_Gcm = 1
87. GENE_M_Gelsolin_transcription: GENE_M_Gelsolin [cell] => mRNA_M_Gelsolin [cell]
   modifiers: PROTEIN_M_Bra [cell] (raises the rate), PROTEIN_E_Bra [cell] (raises the rate)
   rate = k_PROTEIN_Bra * PROTEIN_M_Bra / (c_PROTEIN_Bra + PROTEIN_M_Bra) + k_PROTEIN_Bra * PROTEIN_E_Bra / (c_PROTEIN_Bra + PROTEIN_E_Bra)
   with k_PROTEIN_Bra = 1, c_PROTEIN_Bra = 1
88. GENE_M_HesC_transcription: GENE_M_HesC [cell] => mRNA_M_HesC [cell]
   modifiers: PROTEIN_M_UbiqHesC [cell] (raises the rate), PROTEIN_M_Pmar1 [cell] (lowers the rate)
   rate = k_PROTEIN_UbiqHesC * PROTEIN_M_UbiqHesC / (c_PROTEIN_UbiqHesC + PROTEIN_M_UbiqHesC) * k_PROTEIN_Pmar1 * c_PROTEIN_Pmar1 / (c_PROTEIN_Pmar1 + PROTEIN_M_Pmar1)
   with k_PROTEIN_UbiqHesC = 1, c_PROTEIN_UbiqHesC = 1, k_PROTEIN_Pmar1 = 1, c_PROTEIN_Pmar1 = 1
89. GENE_M_Hex_transcription: GENE_M_Hex [cell] => mRNA_M_Hex [cell]
   modifiers: PROTEIN_M_Tgif [cell] (raises the rate), PROTEIN_M_Ets1 [cell] (raises the rate), PROTEIN_M_Erg [cell] (raises the rate)
   rate = k_PROTEIN_Tgif * PROTEIN_M_Tgif / (c_PROTEIN_Tgif + PROTEIN_M_Tgif) + k_PROTEIN_Ets1 * PROTEIN_M_Ets1 / (c_PROTEIN_Ets1 + PROTEIN_M_Ets1) + k_PROTEIN_Erg * PROTEIN_M_Erg / (c_PROTEIN_Erg + PROTEIN_M_Erg)
   with k_PROTEIN_Ets1 = 1, c_PROTEIN_Ets1 = 1, k_PROTEIN_Erg = 1, c_PROTEIN_Erg = 1, k_PROTEIN_Tgif = 1, c_PROTEIN_Tgif = 1
90. GENE_M_Hnf6_transcription: GENE_M_Hnf6 [cell] => mRNA_M_Hnf6 [cell]
   modifier: PROTEIN_M_UbiqHnf6 [cell] (raises the rate)
   rate = k_PROTEIN_UbiqHnf6 * PROTEIN_M_UbiqHnf6 / (c_PROTEIN_UbiqHnf6 + PROTEIN_M_UbiqHnf6)
   with k_PROTEIN_UbiqHnf6 = 1, c_PROTEIN_UbiqHnf6 = 1
91. GENE_M_Hox_transcription: GENE_M_Hox [cell] => mRNA_M_Hox [cell]
   modifiers: PROTEIN_M_Blimp1 [cell] (raises the rate), PROTEIN_M_nBTCF [cell] (raises the rate), PROTEIN_M_Eve [cell] (raises the rate), PROTEIN_M_Otx [cell] (raises the rate), PROTEIN_M_GroTCF [cell] (lowers the rate)
   rate = (k_PROTEIN_Blimp1 * PROTEIN_M_Blimp1 / (c_PROTEIN_Blimp1 + PROTEIN_M_Blimp1) + k_PROTEIN_nBTCF * PROTEIN_M_nBTCF / (c_PROTEIN_nBTCF + PROTEIN_M_nBTCF) + k_PROTEIN_Eve * PROTEIN_M_Eve / (c_PROTEIN_Eve + PROTEIN_M_Eve) + k_PROTEIN_Otx * PROTEIN_M_Otx / (c_PROTEIN_Otx + PROTEIN_M_Otx)) * k_PROTEIN_GroTCF * c_PROTEIN_GroTCF / (c_PROTEIN_GroTCF + PROTEIN_M_GroTCF)
   with k_PROTEIN_GroTCF = 1, c_PROTEIN_GroTCF = 1, k_PROTEIN_Blimp1 = 1, c_PROTEIN_Blimp1 = 1, k_PROTEIN_Otx = 1, c_PROTEIN_Otx = 1, k_PROTEIN_Eve = 1, c_PROTEIN_Eve = 1, k_PROTEIN_nBTCF = 1, c_PROTEIN_nBTCF = 1
92. GENE_M_Kakapo_transcription: GENE_M_Kakapo [cell] => mRNA_M_Kakapo [cell]
   modifiers: PROTEIN_M_Bra [cell] (raises the rate), PROTEIN_E_Bra [cell] (raises the rate)
   rate = k_PROTEIN_Bra * PROTEIN_M_Bra / (c_PROTEIN_Bra + PROTEIN_M_Bra) + k_PROTEIN_Bra * PROTEIN_E_Bra / (c_PROTEIN_Bra + PROTEIN_E_Bra)
   with k_PROTEIN_Bra = 1, c_PROTEIN_Bra = 1
93. GENE_M_Lim_transcription: GENE_M_Lim [cell] => mRNA_M_Lim [cell]
   modifiers: PROTEIN_M_GataE [cell] (raises the rate), PROTEIN_M_Otx [cell] (raises the rate)
   rate = k_PROTEIN_GataE * PROTEIN_M_GataE / (c_PROTEIN_GataE + PROTEIN_M_GataE) + k_PROTEIN_Otx * PROTEIN_M_Otx / (c_PROTEIN_Otx + PROTEIN_M_Otx)
   with k_PROTEIN_Otx = 1, c_PROTEIN_Otx = 1, k_PROTEIN_GataE = 1, c_PROTEIN_GataE = 1
94. GENE_M_Msp130_transcription: GENE_M_Msp130 [cell] => mRNA_M_Msp130 [cell]
   modifiers: PROTEIN_M_Hnf6 [cell] (raises the rate), PROTEIN_M_FoxB [cell] (raises the rate), PROTEIN_M_Ets1 [cell] (raises the rate), PROTEIN_M_Alx1 [cell] (raises the rate), PROTEIN_M_Hex [cell] (raises the rate), PROTEIN_M_TBr [cell] (raises the rate), PROTEIN_M_Erg [cell] (raises the rate)
   rate = k_PROTEIN_Hnf6 * PROTEIN_M_Hnf6 / (c_PROTEIN_Hnf6 + PROTEIN_M_Hnf6) + k_PROTEIN_FoxB * PROTEIN_M_FoxB / (c_PROTEIN_FoxB + PROTEIN_M_FoxB) + k_PROTEIN_Ets1 * PROTEIN_M_Ets1 / (c_PROTEIN_Ets1 + PROTEIN_M_Ets1) + k_PROTEIN_Alx1 * PROTEIN_M_Alx1 / (c_PROTEIN_Alx1 + PROTEIN_M_Alx1) + k_PROTEIN_Hex * PROTEIN_M_Hex / (c_PROTEIN_Hex + PROTEIN_M_Hex) + k_PROTEIN_TBr * PROTEIN_M_TBr / (c_PROTEIN_TBr + PROTEIN_M_TBr) + k_PROTEIN_Erg * PROTEIN_M_Erg / (c_PROTEIN_Erg + PROTEIN_M_Erg)
   with k_PROTEIN_FoxB = 1, c_PROTEIN_FoxB = 1, k_PROTEIN_Hex = 1, c_PROTEIN_Hex = 1, k_PROTEIN_Alx1 = 1, c_PROTEIN_Alx1 = 1, k_PROTEIN_Erg = 1, c_PROTEIN_Erg = 1, k_PROTEIN_Ets1 = 1, c_PROTEIN_Ets1 = 1, k_PROTEIN_TBr = 1, c_PROTEIN_TBr = 1, k_PROTEIN_Hnf6 = 1, c_PROTEIN_Hnf6 = 1
95. GENE_M_MspL_transcription: GENE_M_MspL [cell] => mRNA_M_MspL [cell]
   modifiers: PROTEIN_M_Ets1 [cell] (raises the rate), PROTEIN_M_Alx1 [cell] (raises the rate), PROTEIN_M_VEGFSignal [cell] (raises the rate), PROTEIN_M_Hex [cell] (raises the rate), PROTEIN_M_Erg [cell] (raises the rate)
   rate = k_PROTEIN_Ets1 * PROTEIN_M_Ets1 / (c_PROTEIN_Ets1 + PROTEIN_M_Ets1) + k_PROTEIN_Alx1 * PROTEIN_M_Alx1 / (c_PROTEIN_Alx1 + PROTEIN_M_Alx1) + k_PROTEIN_VEGFSignal * PROTEIN_M_VEGFSignal / (c_PROTEIN_VEGFSignal + PROTEIN_M_VEGFSignal) + k_PROTEIN_Hex * PROTEIN_M_Hex / (c_PROTEIN_Hex + PROTEIN_M_Hex) + k_PROTEIN_Erg * PROTEIN_M_Erg / (c_PROTEIN_Erg + PROTEIN_M_Erg)
   with k_PROTEIN_Hex = 1, c_PROTEIN_Hex = 1, k_PROTEIN_Ets1 = 1, c_PROTEIN_Ets1 = 1, k_PROTEIN_VEGFSignal = 1, c_PROTEIN_VEGFSignal = 1, k_PROTEIN_Erg = 1, c_PROTEIN_Erg = 1, k_PROTEIN_Alx1 = 1, c_PROTEIN_Alx1 = 1
96. GENE_M_Not_transcription: GENE_M_Not [cell] => mRNA_M_Not [cell]
   modifier: PROTEIN_M_GataE [cell] (raises the rate)
   rate = k_PROTEIN_GataE * PROTEIN_M_GataE / (c_PROTEIN_GataE + PROTEIN_M_GataE)
   with k_PROTEIN_GataE = 1, c_PROTEIN_GataE = 1
97. GENE_M_Nrl_transcription: GENE_M_Nrl [cell] => mRNA_M_Nrl [cell]
   modifiers: PROTEIN_M_TBr [cell] (raises the rate), PROTEIN_M_UMANrl [cell] (raises the rate), PROTEIN_M_FoxN23 [cell] (raises the rate), PROTEIN_M_GataE [cell] (lowers the rate), PROTEIN_M_HesC [cell] (lowers the rate), PROTEIN_E_Bra [cell] (lowers the rate), PROTEIN_M_Tgif [cell] (lowers the rate)
   rate = (k_PROTEIN_TBr * PROTEIN_M_TBr / (c_PROTEIN_TBr + PROTEIN_M_TBr) + k_PROTEIN_UMANrl * PROTEIN_M_UMANrl / (c_PROTEIN_UMANrl + PROTEIN_M_UMANrl) + k_PROTEIN_FoxN23 * PROTEIN_M_FoxN23 / (c_PROTEIN_FoxN23 + PROTEIN_M_FoxN23)) * k_PROTEIN_GataE * c_PROTEIN_GataE / (c_PROTEIN_GataE + PROTEIN_M_GataE) * k_PROTEIN_HesC * c_PROTEIN_HesC / (c_PROTEIN_HesC + PROTEIN_M_HesC) * k_PROTEIN_Bra * c_PROTEIN_Bra / (c_PROTEIN_Bra + PROTEIN_E_Bra) * k_PROTEIN_Tgif * c_PROTEIN_Tgif / (c_PROTEIN_Tgif + PROTEIN_M_Tgif)
   with k_PROTEIN_HesC = 1, c_PROTEIN_HesC = 1, k_PROTEIN_Tgif = 1, c_PROTEIN_Tgif = 1, k_PROTEIN_TBr = 1, c_PROTEIN_TBr = 1, k_PROTEIN_UMANrl = 1, c_PROTEIN_UMANrl = 1, k_PROTEIN_FoxN23 = 1, c_PROTEIN_FoxN23 = 1, k_PROTEIN_Bra = 1, c_PROTEIN_Bra = 1, k_PROTEIN_GataE = 1, c_PROTEIN_GataE = 1
98. GENE_M_OrCt_transcription: GENE_M_OrCt [cell] => mRNA_M_OrCt [cell]
   modifiers: PROTEIN_M_Bra [cell] (raises the rate), PROTEIN_E_Bra [cell] (raises the rate), PROTEIN_M_Hox [cell] (lowers the rate)
   rate = (k_PROTEIN_Bra * PROTEIN_M_Bra / (c_PROTEIN_Bra + PROTEIN_M_Bra) + k_PROTEIN_Bra * PROTEIN_E_Bra / (c_PROTEIN_Bra + PROTEIN_E_Bra)) * k_PROTEIN_Hox * c_PROTEIN_Hox / (c_PROTEIN_Hox + PROTEIN_M_Hox)
   with k_PROTEIN_Bra = 1, c_PROTEIN_Bra = 1, k_PROTEIN_Hox = 1, c_PROTEIN_Hox = 1
99. GENE_M_Otx_transcription: GENE_M_Otx [cell] => mRNA_M_Otx [cell]
   modifiers: PROTEIN_M_UVAOtx [cell] (raises the rate), PROTEIN_M_Blimp1 [cell] (raises the rate), PROTEIN_M_GataE [cell] (raises the rate), PROTEIN_M_Otx [cell] (raises the rate)
   rate = k_PROTEIN_UVAOtx * PROTEIN_M_UVAOtx / (c_PROTEIN_UVAOtx + PROTEIN_M_UVAOtx) + k_PROTEIN_Blimp1 * PROTEIN_M_Blimp1 / (c_PROTEIN_Blimp1 + PROTEIN_M_Blimp1) + k_PROTEIN_GataE * PROTEIN_M_GataE / (c_PROTEIN_GataE + PROTEIN_M_GataE) + k_PROTEIN_Otx * PROTEIN_M_Otx / (c_PROTEIN_Otx + PROTEIN_M_Otx)
   with k_PROTEIN_UVAOtx = 1, c_PROTEIN_UVAOtx = 1, k_PROTEIN_Otx = 1, c_PROTEIN_Otx = 1, k_PROTEIN_GataE = 1, c_PROTEIN_GataE = 1, k_PROTEIN_Blimp1 = 1, c_PROTEIN_Blimp1 = 1
100. GENE_M_Pks_transcription: GENE_M_Pks [cell] => mRNA_M_Pks [cell]
   modifiers: PROTEIN_E_Bra [cell] (raises the rate), PROTEIN_M_Gcm [cell] (raises the rate), PROTEIN_M_GataE [cell] (raises the rate)
   rate = k_PROTEIN_Bra * PROTEIN_E_Bra / (c_PROTEIN_Bra + PROTEIN_E_Bra) + k_PROTEIN_Gcm * PROTEIN_M_Gcm / (c_PROTEIN_Gcm + PROTEIN_M_Gcm) + k_PROTEIN_GataE * PROTEIN_M_GataE / (c_PROTEIN_GataE + PROTEIN_M_GataE)
   with k_PROTEIN_Bra = 1, c_PROTEIN_Bra = 1, k_PROTEIN_GataE = 1, c_PROTEIN_GataE = 1, k_PROTEIN_Gcm = 1, c_PROTEIN_Gcm = 1
101. GENE_M_Pmar1_transcription: GENE_M_Pmar1 [cell] => mRNA_M_Pmar1 [cell]
   modifiers: PROTEIN_M_nBTCF [cell] (raises the rate), PROTEIN_M_Otx [cell] (raises the rate), PROTEIN_M_GroTCF [cell] (lowers the rate)
   rate = (k_PROTEIN_nBTCF * PROTEIN_M_nBTCF / (c_PROTEIN_nBTCF + PROTEIN_M_nBTCF) + k_PROTEIN_Otx * PROTEIN_M_Otx / (c_PROTEIN_Otx + PROTEIN_M_Otx)) * k_PROTEIN_GroTCF * c_PROTEIN_GroTCF / (c_PROTEIN_GroTCF + PROTEIN_M_GroTCF)
   with k_PROTEIN_GroTCF = 1, c_PROTEIN_GroTCF = 1, k_PROTEIN_Otx = 1, c_PROTEIN_Otx = 1, k_PROTEIN_nBTCF = 1, c_PROTEIN_nBTCF = 1
102. GENE_M_Sm27_transcription: GENE_M_Sm27 [cell] => mRNA_M_Sm27 [cell]
   modifiers: PROTEIN_M_Dri [cell] (raises the rate), PROTEIN_M_Hnf6 [cell] (raises the rate), PROTEIN_M_Ets1 [cell] (raises the rate), PROTEIN_M_Alx1 [cell] (raises the rate), PROTEIN_M_Tel [cell] (raises the rate), PROTEIN_M_Hex [cell] (raises the rate), PROTEIN_M_Erg [cell] (raises the rate)
   rate = k_PROTEIN_Dri * PROTEIN_M_Dri / (c_PROTEIN_Dri + PROTEIN_M_Dri) + k_PROTEIN_Hnf6 * PROTEIN_M_Hnf6 / (c_PROTEIN_Hnf6 + PROTEIN_M_Hnf6) + k_PROTEIN_Ets1 * PROTEIN_M_Ets1 / (c_PROTEIN_Ets1 + PROTEIN_M_Ets1) + k_PROTEIN_Alx1 * PROTEIN_M_Alx1 / (c_PROTEIN_Alx1 + PROTEIN_M_Alx1) + k_PROTEIN_Tel * PROTEIN_M_Tel / (c_PROTEIN_Tel + PROTEIN_M_Tel) + k_PROTEIN_Hex * PROTEIN_M_Hex / (c_PROTEIN_Hex + PROTEIN_M_Hex) + k_PROTEIN_Erg * PROTEIN_M_Erg / (c_PROTEIN_Erg + PROTEIN_M_Erg)
   with k_PROTEIN_Ets1 = 1, c_PROTEIN_Ets1 = 1, k_PROTEIN_Hex = 1, c_PROTEIN_Hex = 1, k_PROTEIN_Alx1 = 1, c_PROTEIN_Alx1 = 1, k_PROTEIN_Dri = 1, c_PROTEIN_Dri = 1, k_PROTEIN_Erg = 1, c_PROTEIN_Erg = 1, k_PROTEIN_Tel = 1, c_PROTEIN_Tel = 1, k_PROTEIN_Hnf6 = 1, c_PROTEIN_Hnf6 = 1
103. GENE_M_Sm30_transcription: GENE_M_Sm30 [cell] => mRNA_M_Sm30 [cell]
   modifier: PROTEIN_M_VEGFSignal [cell] (raises the rate)
   rate = k_PROTEIN_VEGFSignal * PROTEIN_M_VEGFSignal / (c_PROTEIN_VEGFSignal + PROTEIN_M_VEGFSignal)
   with k_PROTEIN_VEGFSignal = 1, c_PROTEIN_VEGFSignal = 1
104. GENE_M_Sm50_transcription: GENE_M_Sm50 [cell] => mRNA_M_Sm50 [cell]
   modifiers: PROTEIN_M_Dri [cell] (raises the rate), PROTEIN_M_Hnf6 [cell] (raises the rate), PROTEIN_M_Ets1 [cell] (raises the rate), PROTEIN_M_Alx1 [cell] (raises the rate), PROTEIN_M_Tel [cell] (raises the rate), PROTEIN_M_Hex [cell] (raises the rate), PROTEIN_M_Erg [cell] (raises the rate), PROTEIN_M_VEGFSignal [cell] (raises the rate)
   rate = k_PROTEIN_Dri * PROTEIN_M_Dri / (c_PROTEIN_Dri + PROTEIN_M_Dri) + k_PROTEIN_Hnf6 * PROTEIN_M_Hnf6 / (c_PROTEIN_Hnf6 + PROTEIN_M_Hnf6) + k_PROTEIN_Ets1 * PROTEIN_M_Ets1 / (c_PROTEIN_Ets1 + PROTEIN_M_Ets1) + k_PROTEIN_Alx1 * PROTEIN_M_Alx1 / (c_PROTEIN_Alx1 + PROTEIN_M_Alx1) + k_PROTEIN_Tel * PROTEIN_M_Tel / (c_PROTEIN_Tel + PROTEIN_M_Tel) + k_PROTEIN_Hex * PROTEIN_M_Hex / (c_PROTEIN_Hex + PROTEIN_M_Hex) + k_PROTEIN_Erg * PROTEIN_M_Erg / (c_PROTEIN_Erg + PROTEIN_M_Erg) + k_PROTEIN_VEGFSignal * PROTEIN_M_VEGFSignal / (c_PROTEIN_VEGFSignal + PROTEIN_M_VEGFSignal)
   with k_PROTEIN_Ets1 = 1, c_PROTEIN_Ets1 = 1, k_PROTEIN_Hex = 1, c_PROTEIN_Hex = 1, k_PROTEIN_Alx1 = 1, c_PROTEIN_Alx1 = 1, k_PROTEIN_Dri = 1, c_PROTEIN_Dri = 1, k_PROTEIN_Erg = 1, c_PROTEIN_Erg = 1, k_PROTEIN_VEGFSignal = 1, c_PROTEIN_VEGFSignal = 1, k_PROTEIN_Tel = 1, c_PROTEIN_Tel = 1, k_PROTEIN_Hnf6 = 1, c_PROTEIN_Hnf6 = 1
105. GENE_M_Snail_transcription: GENE_M_Snail [cell] => mRNA_M_Snail [cell]
   modifier: PROTEIN_M_Hex [cell] (raises the rate)
   rate = k_PROTEIN_Hex * PROTEIN_M_Hex / (c_PROTEIN_Hex + PROTEIN_M_Hex)
   with k_PROTEIN_Hex = 1, c_PROTEIN_Hex = 1
106. GENE_M_SoxB1_transcription: GENE_M_SoxB1 [cell] => mRNA_M_SoxB1 [cell]
   modifiers: PROTEIN_M_UbiqSoxB1 [cell] (raises the rate), PROTEIN_M_SoxB1 [cell] (lowers the rate)
   rate = k_PROTEIN_UbiqSoxB1 * PROTEIN_M_UbiqSoxB1 / (c_PROTEIN_UbiqSoxB1 + PROTEIN_M_UbiqSoxB1) * k_PROTEIN_SoxB1 * c_PROTEIN_SoxB1 / (c_PROTEIN_SoxB1 + PROTEIN_M_SoxB1)
   with k_PROTEIN_UbiqSoxB1 = 1, c_PROTEIN_UbiqSoxB1 = 1, k_PROTEIN_SoxB1 = 1, c_PROTEIN_SoxB1 = 1
107. GENE_M_SoxC_transcription: GENE_M_SoxC [cell] => mRNA_M_SoxC [cell]
   modifiers: PROTEIN_M_UbiqSoxC [cell] (raises the rate), PROTEIN_M_HesC [cell] (lowers the rate), PROTEIN_M_SoxC [cell] (lowers the rate)
   rate = k_PROTEIN_UbiqSoxC * PROTEIN_M_UbiqSoxC / (c_PROTEIN_UbiqSoxC + PROTEIN_M_UbiqSoxC) * k_PROTEIN_HesC * c_PROTEIN_HesC / (c_PROTEIN_HesC + PROTEIN_M_HesC) * k_PROTEIN_SoxC * c_PROTEIN_SoxC / (c_PROTEIN_SoxC + PROTEIN_M_SoxC)
   with k_PROTEIN_SoxC = 1, c_PROTEIN_SoxC = 1, k_PROTEIN_HesC = 1, c_PROTEIN_HesC = 1, k_PROTEIN_UbiqSoxC = 1, c_PROTEIN_UbiqSoxC = 1
108. GENE_M_SuTx_transcription: GENE_M_SuTx [cell] => mRNA_M_SuTx [cell]
   modifiers: PROTEIN_M_Gcm [cell] (raises the rate), PROTEIN_M_GataE [cell] (raises the rate)
   rate = k_PROTEIN_Gcm * PROTEIN_M_Gcm / (c_PROTEIN_Gcm + PROTEIN_M_Gcm) + k_PROTEIN_GataE * PROTEIN_M_GataE / (c_PROTEIN_GataE + PROTEIN_M_GataE)
   with k_PROTEIN_GataE = 1, c_PROTEIN_GataE = 1, k_PROTEIN_Gcm = 1, c_PROTEIN_Gcm = 1
109. GENE_M_TBr_transcription: GENE_M_TBr [cell] => mRNA_M_TBr [cell]
   modifiers: PROTEIN_M_Ets1 [cell] (raises the rate), PROTEIN_M_HesC [cell] (lowers the rate), PROTEIN_M_TBr [cell] (lowers the rate)
   rate = k_PROTEIN_Ets1 * PROTEIN_M_Ets1 / (c_PROTEIN_Ets1 + PROTEIN_M_Ets1) * k_PROTEIN_HesC * c_PROTEIN_HesC / (c_PROTEIN_HesC + PROTEIN_M_HesC) * k_PROTEIN_TBr * c_PROTEIN_TBr / (c_PROTEIN_TBr + PROTEIN_M_TBr)
   with k_PROTEIN_Ets1 = 1, c_PROTEIN_Ets1 = 1, k_PROTEIN_TBr = 1, c_PROTEIN_TBr = 1, k_PROTEIN_HesC = 1, c_PROTEIN_HesC = 1
110. GENE_M_Tel_transcription: GENE_M_Tel [cell] => mRNA_M_Tel [cell]
   modifiers: PROTEIN_M_UbiqTel [cell] (raises the rate), PROTEIN_M_Tel [cell] (lowers the rate), PROTEIN_M_HesC [cell] (lowers the rate)
   rate = k_PROTEIN_UbiqTel * PROTEIN_M_UbiqTel / (c_PROTEIN_UbiqTel + PROTEIN_M_UbiqTel) * k_PROTEIN_Tel * c_PROTEIN_Tel / (c_PROTEIN_Tel + PROTEIN_M_Tel) * k_PROTEIN_HesC * c_PROTEIN_HesC / (c_PROTEIN_HesC + PROTEIN_M_HesC)
   with k_PROTEIN_UbiqTel = 1, c_PROTEIN_UbiqTel = 1, k_PROTEIN_Tel = 1, c_PROTEIN_Tel = 1, k_PROTEIN_HesC = 1, c_PROTEIN_HesC = 1
111. GENE_M_Tgif_transcription: GENE_M_Tgif [cell] => mRNA_M_Tgif [cell]
   modifiers: PROTEIN_M_Tgif [cell] (raises the rate), PROTEIN_M_Ets1 [cell] (raises the rate), PROTEIN_M_Erg [cell] (raises the rate), PROTEIN_M_Hex [cell] (raises the rate)
   rate = k_PROTEIN_Tgif * PROTEIN_M_Tgif / (c_PROTEIN_Tgif + PROTEIN_M_Tgif) + k_PROTEIN_Ets1 * PROTEIN_M_Ets1 / (c_PROTEIN_Ets1 + PROTEIN_M_Ets1) + k_PROTEIN_Erg * PROTEIN_M_Erg / (c_PROTEIN_Erg + PROTEIN_M_Erg) + k_PROTEIN_Hex * PROTEIN_M_Hex / (c_PROTEIN_Hex + PROTEIN_M_Hex)
   with k_PROTEIN_Ets1 = 1, c_PROTEIN_Ets1 = 1, k_PROTEIN_Hex = 1, c_PROTEIN_Hex = 1, k_PROTEIN_Erg = 1, c_PROTEIN_Erg = 1, k_PROTEIN_Tgif = 1, c_PROTEIN_Tgif = 1
112. GENE_M_VEGFR_transcription: GENE_M_VEGFR [cell] => mRNA_M_VEGFR [cell]
   modifiers: PROTEIN_M_Alx1 [cell] (raises the rate), PROTEIN_M_Dri [cell] (raises the rate), PROTEIN_M_Ets1 [cell] (raises the rate), PROTEIN_M_Hex [cell] (raises the rate)
   rate = k_PROTEIN_Alx1 * PROTEIN_M_Alx1 / (c_PROTEIN_Alx1 + PROTEIN_M_Alx1) + k_PROTEIN_Dri * PROTEIN_M_Dri / (c_PROTEIN_Dri + PROTEIN_M_Dri) + k_PROTEIN_Ets1 * PROTEIN_M_Ets1 / (c_PROTEIN_Ets1 + PROTEIN_M_Ets1) + k_PROTEIN_Hex * PROTEIN_M_Hex / (c_PROTEIN_Hex + PROTEIN_M_Hex)
   with k_PROTEIN_Hex = 1, c_PROTEIN_Hex = 1, k_PROTEIN_Ets1 = 1, c_PROTEIN_Ets1 = 1, k_PROTEIN_Dri = 1, c_PROTEIN_Dri = 1, k_PROTEIN_Alx1 = 1, c_PROTEIN_Alx1 = 1
113. GENE_M_Wnt8_transcription: GENE_M_Wnt8 [cell] => mRNA_M_Wnt8 [cell]
   modifiers: PROTEIN_M_nBTCF [cell] (raises the rate), PROTEIN_M_Blimp1 [cell] (raises the rate), PROTEIN_M_GroTCF [cell] (lowers the rate)
   rate = (k_PROTEIN_nBTCF * PROTEIN_M_nBTCF / (c_PROTEIN_nBTCF + PROTEIN_M_nBTCF) + k_PROTEIN_Blimp1 * PROTEIN_M_Blimp1 / (c_PROTEIN_Blimp1 + PROTEIN_M_Blimp1)) * k_PROTEIN_GroTCF * c_PROTEIN_GroTCF / (c_PROTEIN_GroTCF + PROTEIN_M_GroTCF)
   with k_PROTEIN_GroTCF = 1, c_PROTEIN_GroTCF = 1, k_PROTEIN_Blimp1 = 1, c_PROTEIN_Blimp1 = 1, k_PROTEIN_nBTCF = 1, c_PROTEIN_nBTCF = 1
114. GENE_M_z13_transcription: GENE_M_z13 [cell] => mRNA_M_z13 [cell]
   modifiers: PROTEIN_M_nBTCF [cell] (raises the rate), PROTEIN_M_GroTCF [cell] (lowers the rate), PROTEIN_M_Hnf6 [cell] (lowers the rate)
   rate = k_PROTEIN_nBTCF * PROTEIN_M_nBTCF / (c_PROTEIN_nBTCF + PROTEIN_M_nBTCF) * k_PROTEIN_GroTCF * c_PROTEIN_GroTCF / (c_PROTEIN_GroTCF + PROTEIN_M_GroTCF) * k_PROTEIN_Hnf6 * c_PROTEIN_Hnf6 / (c_PROTEIN_Hnf6 + PROTEIN_M_Hnf6)
   with k_PROTEIN_GroTCF = 1, c_PROTEIN_GroTCF = 1, k_PROTEIN_nBTCF = 1, c_PROTEIN_nBTCF = 1, k_PROTEIN_Hnf6 = 1, c_PROTEIN_Hnf6 = 1
115. GENE_P_Alx1_transcription: GENE_P_Alx1 [cell] => mRNA_P_Alx1 [cell]
   modifiers: PROTEIN_P_Ets1 [cell] (raises the rate), PROTEIN_P_UbiqAlx1 [cell] (raises the rate), PROTEIN_P_Tgif [cell] (raises the rate), PROTEIN_P_Gcm [cell] (lowers the rate), PROTEIN_P_HesC [cell] (lowers the rate)
   rate = (k_PROTEIN_Ets1 * PROTEIN_P_Ets1 / (c_PROTEIN_Ets1 + PROTEIN_P_Ets1) + k_PROTEIN_UbiqAlx1 * PROTEIN_P_UbiqAlx1 / (c_PROTEIN_UbiqAlx1 + PROTEIN_P_UbiqAlx1) + k_PROTEIN_Tgif * PROTEIN_P_Tgif / (c_PROTEIN_Tgif + PROTEIN_P_Tgif)) * k_PROTEIN_Gcm * c_PROTEIN_Gcm / (c_PROTEIN_Gcm + PROTEIN_P_Gcm) * k_PROTEIN_HesC * c_PROTEIN_HesC / (c_PROTEIN_HesC + PROTEIN_P_HesC)
   with k_PROTEIN_UbiqAlx1 = 1, c_PROTEIN_UbiqAlx1 = 1, k_PROTEIN_Ets1 = 1, c_PROTEIN_Ets1 = 1, k_PROTEIN_Gcm = 1, c_PROTEIN_Gcm = 1, k_PROTEIN_HesC = 1, c_PROTEIN_HesC = 1, k_PROTEIN_Tgif = 1, c_PROTEIN_Tgif = 1
116. GENE_P_Apobec_transcription: GENE_P_Apobec [cell] => mRNA_P_Apobec [cell]
   modifiers: PROTEIN_P_Bra [cell] (raises the rate), PROTEIN_P_Hox [cell] (lowers the rate)
   rate = k_PROTEIN_Bra * PROTEIN_P_Bra / (c_PROTEIN_Bra + PROTEIN_P_Bra) * k_PROTEIN_Hox * c_PROTEIN_Hox / (c_PROTEIN_Hox + PROTEIN_P_Hox)
   with k_PROTEIN_Bra = 1, c_PROTEIN_Bra = 1, k_PROTEIN_Hox = 1, c_PROTEIN_Hox = 1
117. GENE_P_Blimp1_transcription: GENE_P_Blimp1 [cell] => mRNA_P_Blimp1 [cell]
   modifiers: PROTEIN_P_Otx [cell] (raises the rate), PROTEIN_P_Brn [cell] (raises the rate), PROTEIN_P_GataE [cell] (raises the rate), PROTEIN_P_nBTCF [cell] (raises the rate), PROTEIN_P_Eve [cell] (raises the rate), PROTEIN_P_Blimp1 [cell] (lowers the rate), PROTEIN_P_GroTCF [cell] (lowers the rate)
   rate = (k_PROTEIN_Otx * PROTEIN_P_Otx / (c_PROTEIN_Otx + PROTEIN_P_Otx) + k_PROTEIN_Brn * PROTEIN_P_Brn / (c_PROTEIN_Brn + PROTEIN_P_Brn) + k_PROTEIN_GataE * PROTEIN_P_GataE / (c_PROTEIN_GataE + PROTEIN_P_GataE) + k_PROTEIN_nBTCF * PROTEIN_P_nBTCF / (c_PROTEIN_nBTCF + PROTEIN_P_nBTCF) + k_PROTEIN_Eve * PROTEIN_P_Eve / (c_PROTEIN_Eve + PROTEIN_P_Eve)) * k_PROTEIN_Blimp1 * c_PROTEIN_Blimp1 / (c_PROTEIN_Blimp1 + PROTEIN_P_Blimp1) * k_PROTEIN_GroTCF * c_PROTEIN_GroTCF / (c_PROTEIN_GroTCF + PROTEIN_P_GroTCF)
   with k_PROTEIN_Blimp1 = 1, c_PROTEIN_Blimp1 = 1, k_PROTEIN_nBTCF = 1, c_PROTEIN_nBTCF = 1, k_PROTEIN_Brn = 1, c_PROTEIN_Brn = 1, k_PROTEIN_GroTCF = 1, c_PROTEIN_GroTCF = 1, k_PROTEIN_Eve = 1, c_PROTEIN_Eve = 1, k_PROTEIN_Otx = 1, c_PROTEIN_Otx = 1, k_PROTEIN_GataE = 1, c_PROTEIN_GataE = 1
118. GENE_P_Bra_transcription: GENE_P_Bra [cell] => mRNA_P_Bra [cell]
   modifiers: PROTEIN_P_GataE [cell] (raises the rate), PROTEIN_P_nBTCF [cell] (raises the rate), PROTEIN_P_Otx [cell] (raises the rate), PROTEIN_P_GroTCF [cell] (lowers the rate)
   rate = (k_PROTEIN_GataE * PROTEIN_P_GataE / (c_PROTEIN_GataE + PROTEIN_P_GataE) + k_PROTEIN_nBTCF * PROTEIN_P_nBTCF / (c_PROTEIN_nBTCF + PROTEIN_P_nBTCF) + k_PROTEIN_Otx * PROTEIN_P_Otx / (c_PROTEIN_Otx + PROTEIN_P_Otx)) * k_PROTEIN_GroTCF * c_PROTEIN_GroTCF / (c_PROTEIN_GroTCF + PROTEIN_P_GroTCF)
   with k_PROTEIN_GroTCF = 1, c_PROTEIN_GroTCF = 1, k_PROTEIN_Otx = 1, c_PROTEIN_Otx = 1, k_PROTEIN_GataE = 1, c_PROTEIN_GataE = 1, k_PROTEIN_nBTCF = 1, c_PROTEIN_nBTCF = 1
119. GENE_P_Brn_transcription: GENE_P_Brn [cell] => mRNA_P_Brn [cell]
   modifier: PROTEIN_P_GataE [cell] (raises the rate)
   rate = k_PROTEIN_GataE * PROTEIN_P_GataE / (c_PROTEIN_GataE + PROTEIN_P_GataE)
   with k_PROTEIN_GataE = 1, c_PROTEIN_GataE = 1
120. GENE_P_CyP_transcription: GENE_P_CyP [cell] => mRNA_P_CyP [cell]
   modifiers: PROTEIN_P_Dri [cell] (raises the rate), PROTEIN_P_Ets1 [cell] (raises the rate), PROTEIN_P_SoxB1 [cell] (lowers the rate)
   rate = (k_PROTEIN_Dri * PROTEIN_P_Dri / (c_PROTEIN_Dri + PROTEIN_P_Dri) + k_PROTEIN_Ets1 * PROTEIN_P_Ets1 / (c_PROTEIN_Ets1 + PROTEIN_P_Ets1)) * k_PROTEIN_SoxB1 * c_PROTEIN_SoxB1 / (c_PROTEIN_SoxB1 + PROTEIN_P_SoxB1)
   with k_PROTEIN_Ets1 = 1, c_PROTEIN_Ets1 = 1, k_PROTEIN_SoxB1 = 1, c_PROTEIN_SoxB1 = 1, k_PROTEIN_Dri = 1, c_PROTEIN_Dri = 1
121. GENE_P_Delta_transcription: GENE_P_Delta [cell] => mRNA_P_Delta [cell]
   modifiers: PROTEIN_P_UbiqDelta [cell] (raises the rate), PROTEIN_P_UMADelta [cell] (raises the rate), PROTEIN_P_Ets1 [cell] (raises the rate), PROTEIN_P_HesC [cell] (lowers the rate)
   rate = (k_PROTEIN_UbiqDelta * PROTEIN_P_UbiqDelta / (c_PROTEIN_UbiqDelta + PROTEIN_P_UbiqDelta) + k_PROTEIN_UMADelta * PROTEIN_P_UMADelta / (c_PROTEIN_UMADelta + PROTEIN_P_UMADelta) + k_PROTEIN_Ets1 * PROTEIN_P_Ets1 / (c_PROTEIN_Ets1 + PROTEIN_P_Ets1)) * k_PROTEIN_HesC * c_PROTEIN_HesC / (c_PROTEIN_HesC + PROTEIN_P_HesC)
   with k_PROTEIN_Ets1 = 1, c_PROTEIN_Ets1 = 1, k_PROTEIN_HesC = 1, c_PROTEIN_HesC = 1, k_PROTEIN_UbiqDelta = 1, c_PROTEIN_UbiqDelta = 1, k_PROTEIN_UMADelta = 1, c_PROTEIN_UMADelta = 1
122. GENE_P_Dpt_transcription: GENE_P_Dpt [cell] => mRNA_P_Dpt [cell]
   modifier: PROTEIN_P_Gcm [cell] (raises the rate)
   rate = k_PROTEIN_Gcm * PROTEIN_P_Gcm / (c_PROTEIN_Gcm + PROTEIN_P_Gcm)
   with k_PROTEIN_Gcm = 1, c_PROTEIN_Gcm = 1
123. GENE_P_Dri_transcription: GENE_P_Dri [cell] => mRNA_P_Dri [cell]
   modifiers: PROTEIN_P_Alx1 [cell] (raises the rate), PROTEIN_P_Ets1 [cell] (raises the rate)
   rate = k_PROTEIN_Alx1 * PROTEIN_P_Alx1 / (c_PROTEIN_Alx1 + PROTEIN_P_Alx1) + k_PROTEIN_Ets1 * PROTEIN_P_Ets1 / (c_PROTEIN_Ets1 + PROTEIN_P_Ets1)
   with k_PROTEIN_Ets1 = 1, c_PROTEIN_Ets1 = 1, k_PROTEIN_Alx1 = 1, c_PROTEIN_Alx1 = 1
124. GENE_P_Endo16_transcription: GENE_P_Endo16 [cell] => mRNA_P_Endo16 [cell]
   modifiers: PROTEIN_P_Otx [cell] (raises the rate), PROTEIN_P_Brn [cell] (raises the rate)
   rate = k_PROTEIN_Otx * PROTEIN_P_Otx / (c_PROTEIN_Otx + PROTEIN_P_Otx) + k_PROTEIN_Brn * PROTEIN_P_Brn / (c_PROTEIN_Brn + PROTEIN_P_Brn)
   with k_PROTEIN_Otx = 1, c_PROTEIN_Otx = 1, k_PROTEIN_Brn = 1, c_PROTEIN_Brn = 1
125. GENE_P_Erg_transcription: GENE_P_Erg [cell] => mRNA_P_Erg [cell]
   modifiers: PROTEIN_P_TBr [cell] (raises the rate), PROTEIN_P_Ets1 [cell] (raises the rate), PROTEIN_P_Hex [cell] (raises the rate)
   rate = k_PROTEIN_TBr * PROTEIN_P_TBr / (c_PROTEIN_TBr + PROTEIN_P_TBr) + k_PROTEIN_Ets1 * PROTEIN_P_Ets1 / (c_PROTEIN_Ets1 + PROTEIN_P_Ets1) + k_PROTEIN_Hex * PROTEIN_P_Hex / (c_PROTEIN_Hex + PROTEIN_P_Hex)
   with k_PROTEIN_Ets1 = 1, c_PROTEIN_Ets1 = 1, k_PROTEIN_Hex = 1, c_PROTEIN_Hex = 1, k_PROTEIN_TBr = 1, c_PROTEIN_TBr = 1
126. GENE_P_Ets1_transcription: GENE_P_Ets1 [cell] => mRNA_P_Ets1 [cell]
   modifiers: PROTEIN_P_UbiqEts1 [cell] (raises the rate), PROTEIN_P_HesC [cell] (lowers the rate)
   rate = k_PROTEIN_UbiqEts1 * PROTEIN_P_UbiqEts1 / (c_PROTEIN_UbiqEts1 + PROTEIN_P_UbiqEts1) * k_PROTEIN_HesC * c_PROTEIN_HesC / (c_PROTEIN_HesC + PROTEIN_P_HesC)
   with k_PROTEIN_UbiqEts1 = 1, c_PROTEIN_UbiqEts1 = 1, k_PROTEIN_HesC = 1, c_PROTEIN_HesC = 1
127. GENE_P_Eve_transcription: GENE_P_Eve [cell] => mRNA_P_Eve [cell]
   modifiers: PROTEIN_P_Blimp1 [cell] (raises the rate), PROTEIN_P_nBTCF [cell] (raises the rate), PROTEIN_P_GroTCF [cell] (lowers the rate), PROTEIN_P_Hox [cell] (lowers the rate)
   rate = (k_PROTEIN_Blimp1 * PROTEIN_P_Blimp1 / (c_PROTEIN_Blimp1 + PROTEIN_P_Blimp1) + k_PROTEIN_nBTCF * PROTEIN_P_nBTCF / (c_PROTEIN_nBTCF + PROTEIN_P_nBTCF)) * k_PROTEIN_GroTCF * c_PROTEIN_GroTCF / (c_PROTEIN_GroTCF + PROTEIN_P_GroTCF) * k_PROTEIN_Hox * c_PROTEIN_Hox / (c_PROTEIN_Hox + PROTEIN_P_Hox)
   with k_PROTEIN_GroTCF = 1, c_PROTEIN_GroTCF = 1, k_PROTEIN_Blimp1 = 1, c_PROTEIN_Blimp1 = 1, k_PROTEIN_nBTCF = 1, c_PROTEIN_nBTCF = 1, k_PROTEIN_Hox = 1, c_PROTEIN_Hox = 1

This is Kuhn2009_EndoMesodermNetwork (BioModels BIOMD0000000235).

Organism: Strongylocentrotus purpuratus
Publication: PMID 19698179
Annotated as: KEGG spu04310, KEGG spu04330, GO:0042663, GO:0060070, GO:0007219

This a model from the article:
Monte Carlo analysis of an ODE Model of the Sea Urchin Endomesoderm Network.
Kühn C, Wierling C, Kühn A, Klipp E, Panopoulou G, Lehrach H, Poustka AJ. BMC Syst Biol.2009 Aug 23;3:83. 19698179,
Abstract:
BACKGROUND: Gene Regulatory Networks (GRNs) control the differentiation, specification and function of cells at the genomic level. The levels of interactions within large GRNs are of enormous depth and complexity. Details about many GRNs are emerging, but in most cases it is unknown to what extent they control a given process, i.e. the grade of completeness is uncertain. This uncertainty stems from limited experimental data, which is the main bottleneck for creating detailed dynamical models of cellular processes. Parameter estimation for each node is often infeasible for very large GRNs. We propose a method, based on random parameter estimations through Monte-Carlo simulations to measure completeness grades of GRNs. RESULTS: We developed a heuristic to assess the completeness of large GRNs, using ODE simulations under different conditions and randomly sampled parameter sets to detect parameter-invariant effects of perturbations. To test this heuristic, we constructed the first ODE model of the whole sea urchin endomesoderm GRN, one of the best studied large GRNs. We find that nearly 48% of the parameter-invariant effects correspond with experimental data, which is 65% of the expected optimal agreement obtained from a submodel for which kinetic parameters were estimated and used for simulations. Randomized versions of the model reproduce only 23.5% of the experimental data. CONCLUSION: The method described in this paper enables an evaluation of network topologies of GRNs without requiring any parameter values. The benefit of this method is exemplified in the first mathematical analysis of the complete Endomesoderm Network Model. The predictions we provide deliver candidate nodes in the network that are likely to be erroneous or miss unknown connections, which may need additional experiments to improve the network topology. This mathematical model can serve as a scaffold for detailed and more realistic models. We propose that our method can be used to assess a completeness grade of any GRN. This could be especially useful for GRNs involved in human diseases, where often the amount of connectivity is unknown and/or many genes/interactions are missing.
The paper describes several models, Mi, i=1...n, where M0 correspond to the unperturbed model and all the others correspond to the perturbed model. This model is the unperturbed model. The model reproduces figure 5 of the reference publication. The figures were generated by running 1 simulation, whereas in the paper the plotted values are the means of 800 simulations using randomly samples parameter sets. Additional information from the Author: The parameter that were randomly samples are the transcription parameters c_Proteins... and k_Proteins. The parameter were sampled from a lognormal distribution with sigma = 1.5 and mu = 0.5 (part 4 of 10)